Pathway figure: Butyrate-modulated transcription of C
Paper: Campylobacter jejuni BumSR directs a response to butyrate via sensor phosphatase activity to impact transcription and colonization. Kyle N. Goodman, et al. Proc Natl Acad Sci U S A. 2020 May 26;117(21):11715-11726. PMC7260946, F9

Caption: Model for butyrate-modulated transcription of C. jejuni genes via the BumSR TCS. BumR is hypothesized to be endogenously phosphorylated by other kinases or high-energy phosphodonors in the cytoplasm of C. jejuni. BumS is proposed to primarily function as a phosphatase to control the level of phosphorylation of BumR and its activity as a transcriptional regulator. BumR shows increased affinity for target promoter DNA in its phosphorylated form and can function as a repressor or activator depending on the promoter. Exogenous butyrate produced by the intestinal microbiota is either sensed directly by BumS after transport to the cytoplasm, sensed indirectly by its conversion to another metabolite that is sensed by BumS, or sensed indirectly by its influence on another pathway that alters the level of a factor directly sensed by BumS. In any case, increased levels of exogenous butyrate are expected to have a negative influence on BumS phosphatase activity, which results in increased phospho-BumR levels to influence transcriptional outcomes.
